Rap1 complex 1

Organism: Homo sapiens

Subunits
Double-strand break repair protein MRE11A (MRE11A, UniProt P49959). Component of the MRN complex, which plays a central role in double-strand break (DSB) repair, DNA recombination, maintenance of telomere integrity and meiosis. The complex possesses single-strand endonuclease activity and double-strand- specific 3'-5' exonuclease activity, which are provided by MRE11A. RAD50 may be required to bind DNA ends and hold them in close proximity. This could facilitate searches for short or long regions of sequence homology in the recombining DNA templates, and may also stimulate the activity of DNA ligases and/or restrict the nuclease activity of MRE11A to prevent nucleolytic degradation past a given point. The complex may also be required for DNA damage signaling via activation of the ATM kinase. In telomeres the MRN complex may modulate t-loop formation
Poly [ADP-ribose] polymerase 1 (PARP1, UniProt P09874), EC 2.4.2.30. Involved in the base excision repair (BER) pathway, by catalyzing the poly(ADP-ribosyl)ation of a limited number of acceptor proteins involved in chromatin architecture and in DNA metabolism. This modification follows DNA damages and appears as an obligatory step in a detection/signaling pathway leading to the reparation of DNA strand breaks. Mediates the poly(ADP-ribosyl)ation of APLF and CHFR. Positively regulates the transcription of MTUS1 and negatively regulates the transcription of MTUS2/TIP150. With EEF1A1 and TXK, forms a complex that acts as a T-helper 1 (Th1) cell-specific transcription factor and binds the promoter of IFN-gamma to directly regulate its transcription, and is thus involved importantly in Th1 cytokine production.
DNA repair protein RAD50 (RAD50, UniProt Q92878), EC 3.6.-.-. Component of the MRN complex, which plays a central role in double-strand break (DSB) repair, DNA recombination, maintenance of telomere integrity and meiosis. The complex possesses single-strand endonuclease activity and double-strand-specific 3'-5' exonuclease activity, which are provided by MRE11A. RAD50 may be required to bind DNA ends and hold them in close proximity. This could facilitate searches for short or long regions of sequence homology in the recombining DNA templates, and may also stimulate the activity of DNA ligases and/or restrict the nuclease activity of MRE11A to prevent nucleolytic degradation past a given point. The complex may also be required for DNA damage signaling via activation of the ATM kinase. In telomeres the MRN complex may modulate t-loop formation.
Telomeric repeat-binding factor 2 (TERF2, UniProt Q15554). Binds the telomeric double-stranded 5'-TTAGGG-3' repeat and plays a central role in telomere maintenance and protection against end-to-end fusion of chromosomes. In addition to its telomeric DNA-binding role, required to recruit a number of factors and enzymes required for telomere protection, including the shelterin complex, TERF2IP/RAP1 and DCLRE1B/Apollo. Component of the shelterin complex (telosome) that is involved in the regulation of telomere length and protection. Shelterin associates with arrays of double-stranded 5'-TTAGGG-3' repeats added by telomerase and protects chromosome ends; without its protective activity, telomeres are no longer hidden from the DNA damage surveillance and chromosome ends are inappropriately processed by DNA repair pathways. Together with DCLRE1B/Apollo, plays a key role in telomeric loop (T loop) formation by generating 3' single-stranded overhang at the leading end telomeres: T loops have been proposed to protect chromosome ends from degradation and repair. Required both to recruit DCLRE1B/Apollo to telomeres and activate the exonuclease activity of DCLRE1B/Apollo. Preferentially binds to positive supercoiled DNA. Together with DCLRE1B/Apollo, required to control the amount of DNA topoisomerase (TOP1, TOP2A and TOP2B) needed for telomere replication during fork passage and prevent aberrant telomere topology. Recruits TERF2IP/RAP1 to telomeres, thereby participating in to repressing homology-directed repair (HDR), which can affect telomere length.
Telomeric repeat-binding factor 2-interacting protein 1 (TERF2IP, UniProt Q9NYB0). Acts both as a regulator of telomere function and as a transcription regulator. Involved in the regulation of telomere length and protection as a component of the shelterin complex (telosome). In contrast to other components of the shelterin complex, it is dispensible for telomere capping and does not participate in the protection of telomeres against non-homologous end-joining (NHEJ)-mediated repair. Instead, it is required to negatively regulate telomere recombination and is essential for repressing homology-directed repair (HDR), which can affect telomere length. Does not bind DNA directly: recruited to telomeric double-stranded 5'-TTAGGG-3' repeats via its interaction with TERF2. Independently of its function in telomeres, also acts as a transcription regulator: recruited to extratelomeric 5'-TTAGGG-3' sites via its association with TERF2 or other factors, and regulates gene expression. When cytoplasmic, associates with the I-kappa-B-kinase (IKK) complex and acts as a regulator of the NF-kappa-B signaling by promoting IKK-mediated phosphorylation of RELA/p65, leading to activate expression of NF-kappa-B target genes.
X-ray repair cross-complementing protein 5 (XRCC5, UniProt P13010), EC 3.6.4.-. Single-stranded DNA-dependent ATP-dependent helicase. Has a role in chromosome translocation. The DNA helicase II complex binds preferentially to fork-like ends of double-stranded DNA in a cell cycle-dependent manner. It works in the 3'-5' direction. Binding to DNA may be mediated by XRCC6. Involved in DNA non-homologous end joining (NHEJ) required for double-strand break repair and V(D)J recombination. The XRCC5/6 dimer acts as regulatory subunit of the DNA-dependent protein kinase complex DNA-PK by increasing the affinity of the catalytic subunit PRKDC to DNA by 100-fold. The XRCC5/6 dimer is probably involved in stabilizing broken DNA ends and bringing them together. The assembly of the DNA-PK complex to DNA ends is required for the NHEJ ligation step. In association with NAA15, the XRCC5/6 dimer binds to the osteocalcin promoter and activates osteocalcin expression. The XRCC5/6 dimer probably also acts as a 5'-deoxyribose-5-phosphate lyase (5'-dRP lyase), by catalyzing the beta-elimination of the 5' deoxyribose-5-phosphate at an abasic site near double-strand breaks. XRCC5 probably acts as the catalytic subunit of 5'-dRP activity, and allows to 'clean' the termini of abasic sites, a class of nucleotide damage commonly associated with strand breaks, before such broken ends can be joined. The XRCC5/6 dimer together with APEX1 acts as a negative regulator of transcription.
X-ray repair cross-complementing protein 6 (XRCC6, UniProt P12956), EC 3.6.4.-; 4.2.99.-. Single-stranded DNA-dependent ATP-dependent helicase. Has a role in chromosome translocation. The DNA helicase II complex binds preferentially to fork-like ends of double-stranded DNA in a cell cycle-dependent manner. It works in the 3'-5' direction. Binding to DNA may be mediated by XRCC6. Involved in DNA non-homologous end joining (NHEJ) required for double-strand break repair and V(D)J recombination. The XRCC5/6 dimer acts as regulatory subunit of the DNA-dependent protein kinase complex DNA-PK by increasing the affinity of the catalytic subunit PRKDC to DNA by 100-fold. The XRCC5/6 dimer is probably involved in stabilizing broken DNA ends and bringing them together. The assembly of the DNA-PK complex to DNA ends is required for the NHEJ ligation step. Required for osteocalcin gene expression. Probably also acts as a 5'-deoxyribose-5-phosphate lyase (5'-dRP lyase), by catalyzing the beta-elimination of the 5' deoxyribose-5-phosphate at an abasic site near double-strand breaks. 5'-dRP lyase activity allows to 'clean' the termini of abasic sites, a class of nucleotide damage commonly associated with strand breaks, before such broken ends can be joined. The XRCC5/6 dimer together with APEX1 acts as a negative regulator of transcription.